4-nitrocatechol
Homo sapiens, Comparative Toxicogenomics Database, MeSH C001833

Interactions in context:
- COMT protein results in increased methylation of 4-nitrocatechol (PMID 11160877)
- [CYP2E1 protein results in increased metabolism of 4-nitrophenol] which results in increased chemical synthesis of 4-nitrocatechol (PMID 32198085)
- notopterol inhibits the reaction [[CYP2E1 protein results in increased metabolism of 4-nitrophenol] which results in increased chemical synthesis of 4-nitrocatechol] (PMID 32198085)
